MNXR182600: Ornithine ketoacid aminotransferase

Reaction: L-glutamate 5-semialdehyde + L-tyrosine = 3-(4-hydroxyphenyl)pyruvate + L-ornithine
Mass and charge balanced.
Compounds:
- L-glutamate 5-semialdehyde (MNXM1093051; chebi:58066), C5H9NO3, charge 0, SMILES [NH3+][C@@H](CCC=O)C(=O)[O-]
- L-tyrosine (MNXM76; chebi:58315), C9H11NO3, charge 0, SMILES [NH3+][C@@H](CC1=CC=C(O)C=C1)C(=O)[O-]
- 3-(4-hydroxyphenyl)pyruvate (MNXM153; chebi:36242), C9H7O4, charge -1, SMILES O=C([O-])C(=O)CC1=CC=C(O)C=C1
- L-ornithine (MNXM741175; chebi:46911), C5H13N2O2, charge 1, SMILES [NH3+]CCC[C@H]([NH3+])C(=O)[O-]
EC numbers: 2.6.1.13 (ornithine aminotransferase)

The same reaction in each source database:
- ModelSEED rxn38908 (Ornithine ketoacid aminotransferase; ORNITHINE--OXO-ACID-AMINOTRANSFERASE-RXN.m.chlamyexp.P-HYDROXY-PHENYLPYRUVATE_TYR; Ornithine aminotransferase; Ornithine--oxo-acid aminotransferase): Ornithine + p-hydroxyphenylpyruvate = L-Tyrosine + L-Glutamate5-semialdehyde
